A compound

Properties:
Formula: C21H21NO2S
Exact mass: 351.1293
Mol weight: 351.46

The compound described above: Tazarotene
KEGG compound C12531

Comment:
Same as: D01132

Cross-references:
CAS: 118292-40-3
PubChem: 582921
ChEBI: 32184
NIKKAJI: J679.813F
